RAB40C (RAB40C, member RAS oncogene family)
Homo sapiens, UbiBrowser, known E3 ligase substrates

E3 family: SOCS_VHL_BC-box

Substrates (1):
- RACK1 (receptor for activated C kinase 1): RAB40C regulates RACK1 stability via the ubiquitin-proteasome system; PMID 30112187
